RHEA:70347: bromide + L-tyrosine + NADP(+) = 3-bromo-L-tyrosine + NADPH

Left side:
- bromide: CHEBI:15858; formula Br, charge -1; SMILES [Br-]
- L-tyrosine [L-tyrosine zwitterion]: CHEBI:58315; formula C9H11NO3, charge 0; SMILES [NH3+][C@@H](Cc1ccc(O)cc1)C(=O)[O-]
- NADP(+) [NADP(3−)]: CHEBI:58349; formula C21H25N7O17P3, charge -3; SMILES NC(=O)c1ccc[n+]([C@@H]2O[C@H](COP(=O)([O-])OP(=O)([O-])OC[C@H]3O[C@@H](n4cnc5c(N)ncnc54)[C@H](OP(=O)([O-])[O-])[C@@H]3O)[C@@H](O)[C@H]2O)c1
Right side:
- 3-bromo-L-tyrosine [3-bromo-L-tyrosine zwitterion]: CHEBI:189423; formula C9H10BrNO3, charge 0; SMILES [NH3+][C@@H](Cc1ccc(O)c(Br)c1)C(=O)[O-]
- NADPH [NADPH(4−)]: CHEBI:57783; formula C21H26N7O17P3, charge -4; SMILES NC(=O)C1=CN([C@@H]2O[C@H](COP(=O)([O-])OP(=O)([O-])OC[C@H]3O[C@@H](n4cnc5c(N)ncnc54)[C@H](OP(=O)([O-])[O-])[C@@H]3O)[C@@H](O)[C@H]2O)C=CC1
Reaction SMILES (left to right): [Br-].[NH3+][C@@H](CC1=CC=C(O)C=C1)C(=O)[O-].NC(=O)C1=CC=C[N+]([C@@H]2O[C@H](COP(=O)([O-])OP(=O)([O-])OC[C@H]3O[C@@H](N4C=NC5=C4N=CN=C5N)[C@H](OP(=O)([O-])[O-])[C@@H]3O)[C@@H](O)[C@H]2O)=C1>>[NH3+][C@@H](CC1=CC=C(O)C(Br)=C1)C(=O)[O-].NC(=O)C1=CN([C@@H]2O[C@H](COP(=O)([O-])OP(=O)([O-])OC[C@H]3O[C@@H](N4C=NC5=C4N=CN=C5N)[C@H](OP(=O)([O-])[O-])[C@@H]3O)[C@@H](O)[C@H]2O)C=CC1
Status: approved, chemically balanced.

Enzymes curated in Swiss-Prot (12 proteins, 12 organisms):
- Drosophila melanogaster (Fruit fly): Iyd, Iodotyrosine deiodinase (E1JIB2; physiological direction right-to-left; experimental; PMID:27643701)
- Homo sapiens (Human): IYD, Iodotyrosine deiodinase 1 (Q6PHW0; physiological direction right-to-left; experimental; PMID:25395621)
- Mus musculus (Mouse): Iyd, Iodotyrosine deiodinase 1 (Q9DCX8; physiological direction right-to-left; experimental; PMID:19777994)
- Thermotoga neapolitana (strain ATCC 49049 / DSM 4359 / NBRC 107923 / NS-E): IYD, Iodotyrosine deiodinase (B9K712; physiological direction right-to-left; experimental; PMID:34748729)
- Danio rerio (Zebrafish) (Brachydanio rerio): iyd, Iodotyrosine deiodinase (E7FDV5; physiological direction right-to-left; by similarity)
- Daphnia pulex (Water flea): DAPPUDRAFT_205384, Iodotyrosine deiodinase (E9FR69; physiological direction right-to-left; by similarity)
- Haliscomenobacter hydrossis (strain ATCC 27775 / DSM 1100 / LMG 10767 / O): IYD, Iodotyrosine deiodinase (F4KU78; physiological direction right-to-left; by similarity)
- Hydra vulgaris (Hydra) (Hydra attenuata): IYD, Iodotyrosine deiodinase (T2MBC4; physiological direction right-to-left; by similarity)
- Nematostella vectensis (Starlet sea anemone): v1g105379, Iodotyrosine deiodinase (A7S5D9; physiological direction right-to-left; by similarity)
- Pongo abelii (Sumatran orangutan) (Pongo pygmaeus abelii): IYD, Iodotyrosine deiodinase 1 (Q5REW1; physiological direction right-to-left; by similarity)
- Rattus norvegicus (Rat): Iyd, Iodotyrosine deiodinase 1 (Q5BK17; physiological direction right-to-left; by similarity)
- Sus scrofa (Pig): IYD, Iodotyrosine deiodinase 1 (Q6TA49; physiological direction right-to-left; by similarity)

Literature: PMID:25395621, PMID:27643701, PMID:28774660, PMID:34748729, PMID:19777994
